Organism: Sodalis glossinidius (strain morsitans)

Sub-pathway: spermidine from putrescine
Step 1 of 1: Polyamine aminopropyltransferase, gene speE (SG0479), UniProt Q2NVS1, EC 2.5.1.16
  S-adenosyl 3-(methylsulfanyl)propylamine + putrescine = S-methyl-5'-thioadenosine + spermidine + H(+) [RHEA:12721]
  Location: Cytoplasm
  Function: Catalyzes the irreversible transfer of a propylamine group from the amino donor S-adenosylmethioninamine (decarboxy-AdoMet) to putrescine (1,4-diaminobutane) to yield spermidine.
  Evidence for the pathway: by sequence model

Pathway: spermidine biosynthesis (amine and polyamine biosynthesis) in Sodalis glossinidius (strain morsitans).
